Organism: Homo sapiens
Source: DisGeNet, disease

Members (28):
ADM, AGT, ALB, CCL1, CCL2, CCL3, CCL4, CCL5, CCL7, CFD, CXCL8, CXCR3, DES, ESR1, IFNG, IL10, IL18, IL1B, IL2, IL2RA, IL6, JUND, NGF, NPHS1, POMC, PPARG, TNF, WT1

Category: Glomerulonephritis